Curated chemical-gene interactions, Comparative Toxicogenomics Database
Organism: Mus musculus

Interactions in context:
- the compound inhibits the reaction [enterotoxin C, staphylococcal results in increased expression of BAX protein] (PMID 27742270)
- the compound inhibits the reaction [enterotoxin C, staphylococcal analog results in increased activity of CASP3 protein] (PMID 27742270)
- the compound inhibits the reaction [enterotoxin C, staphylococcal results in increased activity of CASP3 protein] (PMID 27742270)
- the compound inhibits the reaction [enterotoxin C, staphylococcal analog results in increased activity of CASP9 protein] (PMID 27742270)
- the compound inhibits the reaction [enterotoxin C, staphylococcal results in increased activity of CASP9 protein] (PMID 27742270)

Effects on cell and tissue processes:
- the compound inhibits the reaction [enterotoxin C, staphylococcal analog results in decreased cell population proliferation], in Hepatocytes, Cell Line, Tumor (PMID 27742270)
- the compound inhibits the reaction [enterotoxin C, staphylococcal results in decreased cell population proliferation], in Hepatocytes, Cell Line, Tumor (PMID 27742270)
- the compound inhibits the reaction [alternariol results in increased protein catabolic process], in Macrophages, Cell Line (PMID 25456271)

Compound: concanamycin A (MeSH C036978)
